coproporphyrinogen III
Homo sapiens, Comparative Toxicogenomics Database, MeSH C028026

Interactions in context:
- CPOX protein results in decreased carboxylation of coproporphyrinogen III (PMID 19339664)
- Mercury inhibits the reaction [CPOX protein results in decreased carboxylation of coproporphyrinogen III] (PMID 19339664)
